Reaction catalysed:
- alpha-D-glucose 1-phosphate + GTP + H(+) = GDP-D-glucose + diphosphate
Rhea reactions: alpha-D-glucose 1-phosphate + GTP + H(+) = GDP-D-glucose + diphosphate (RHEA:10708)

This is EC 2.7.7.34, glucose-1-phosphate guanylyltransferase.
Other names: GDP-glucose diphosphorylase; GDP-glucose pyrophosphorylase
Class: Transferases (EC 2.-.-.-) > Transferring phosphorus-containing groups (EC 2.7.-.-) > Nucleotidyltransferases (EC 2.7.7.-)
Comments:
- Also acts, more slowly, on D-mannose 1-phosphate.
